# Lipid phosphate phosphatase-related protein type 2 (gene LPPR2, UniProt Q96GM1, HMDBP08917, locus 19p13.2); also called PRG-4, Plasticity-related gene 4 protein

Organism: Homo sapiens
Type: enzyme
Location: Membrane; Multi-pass membrane protein (Potential)
General function: Involved in catalytic activity
Domains: PAP2 (PF01569)

## Reactions
A 1,2-diacylglycerol 3-phosphate + Water = a 1,2-diacyl-sn-glycerol + Phosphate (experimental data)

## Associated metabolites
Phosphate; Water

## Gene Ontology
Biological process: metabolic process
Cellular component: integral to membrane
Component: cell part; membrane
Function: catalytic activity
Molecular function: phosphatidate phosphatase activity

## References
PMID 14702039, PMID 15489334, PMID 17974005, PMID 16959974, PMID 14750979